Regulation of the autophagy pathway
The Role of Autophagy in Subarachnoid Hemorrhage: An Update. Yuanjian Fang, et al. Curr Neuropharmacol. 2018 Nov;16(9):1255-1266. PMC6251055, Fig. (2)

Regulation of the autophagy pathway. Regulation of the autophagy pathway can be divided in mammalian target of rapamycin (mTOR) dependent pathway and independent pathway. Depending on different composition and structure, there are two mTOR complexes, mTORC1 and mTORC2. mTORC1 is regulated upon growth factors or starvation or other stress signals. While mTORC2 works via PI3K-protein kinase B (PKB/Akt) pathway in skeletal muscle cells only when in response to the emergency circumstance; The mTOR independent regulators involve P53, c-Jun N-terminal protein kinase 1 (JNK1), protein kinase A (PKA), reactive oxygen species (ROS), Ras and Beclin1-Bcl-2 interaction.
